Reaction: Citrate + L-Serine + ATP <=> O-Citrylserine + Diphosphate + AMP
KEGG reaction R13576

[Equation]
Citrate + L-Serine + ATP <=> O-Citrylserine + Diphosphate + AMP
